Organism: Mus musculus

Ligands in cell-cell communication lists:
- Gnas (Protein ALEX): listed by Baccin 2020, Cain 2020, LIANA mouse consensus, OmniPath ligrecextra, Skelly 2018; secreted ligand; curators' verdict: not expressed; PMID 8011597
- Adcyap1 (Pituitary adenylate cyclase-activating polypeptide): listed by CellTalkDB, LIANA mouse consensus, NicheNet v1, OmniPath ligrecextra; predicted; PMID 25056115, 32196115
- Adm (Pro-adrenomedullin): listed by LIANA mouse consensus, NicheNet v1, OmniPath ligrecextra; predicted; PMID 32196115
- Adm2 (Protein ADM2): listed by LIANA mouse consensus, NicheNet v1, OmniPath ligrecextra; predicted; PMID 32196115
- Avp (Vasopressin-neurophysin 2-copeptin): listed by LIANA mouse consensus, NicheNet v1, OmniPath ligrecextra; predicted; PMID 32196115
- Calca (Calcitonin gene-related peptide 1): listed by LIANA mouse consensus, NicheNet v1, OmniPath ligrecextra; predicted; PMID 32196115
- Cga (Glycoprotein hormones alpha chain): listed by LIANA mouse consensus, NicheNet v1, OmniPath ligrecextra; predicted; PMID 32196115
- Crh (Corticotropin-releasing hormone): listed by LIANA mouse consensus, NicheNet v1, OmniPath ligrecextra; predicted; PMID 32196115
- Fshb (Follitropin subunit beta): listed by LIANA mouse consensus, NicheNet v1, OmniPath ligrecextra; predicted; PMID 32196115
- Ghrh (Somatoliberin): listed by LIANA mouse consensus, NicheNet v1, OmniPath ligrecextra; predicted; PMID 32196115
- Gip (Gastric inhibitory polypeptide): listed by LIANA mouse consensus, NicheNet v1, OmniPath ligrecextra; predicted; PMID 32196115
- Iapp (Islet amyloid polypeptide): listed by LIANA mouse consensus, NicheNet v1, OmniPath ligrecextra; predicted; PMID 32196115
- Pomc (Pro-opiomelanocortin): listed by LIANA mouse consensus, NicheNet v1, OmniPath ligrecextra; predicted; PMID 32196115
- Pth (Parathyroid hormone): listed by LIANA mouse consensus, NicheNet v1, OmniPath ligrecextra; predicted; PMID 32196115
- Rln3 (Relaxin-3): listed by LIANA mouse consensus, NicheNet v1, OmniPath ligrecextra; predicted; PMID 32196115
- Gcg (Pro-glucagon): listed by NicheNet v1, OmniPath ligrecextra; predicted; PMID 32196115
- Insl3 (Insulin-like 3): listed by LIANA mouse consensus, NicheNet v1; predicted
- Lhb (Lutropin subunit beta): listed by LIANA mouse consensus, NicheNet v1; predicted
- Nps (Neuropeptide S): listed by LIANA mouse consensus, OmniPath ligrecextra; PMID 32196115
- Pth2 (Tuberoinfundibular peptide of 39 residues): listed by LIANA mouse consensus, OmniPath ligrecextra; PMID 32196115
- Pthlh (Parathyroid hormone-related protein): listed by LIANA mouse consensus, NicheNet v1; predicted
- Sct (Secretin): listed by NicheNet v1, OmniPath ligrecextra; predicted; PMID 32196115
- Tshb (Thyrotropin subunit beta): listed by LIANA mouse consensus, NicheNet v1; predicted
- Vip (VIP peptides): listed by LIANA mouse consensus, NicheNet v1; predicted
- A0A0R4J003: listed by OmniPath ligrecextra; PMID 32196115
- A2RTV8: listed by OmniPath ligrecextra; PMID 32196115
- Calcb (Calcitonin gene-related peptide 2): listed by NicheNet v1; predicted
- Dbh+Slc18a1: listed by CellChatDB v2; Noradrenaline signalling; non-protein signaling
- Dbh+Slc18a2: listed by CellChatDB v2; Noradrenaline signalling; non-protein signaling
- Dbh+Slc6a2: listed by CellChatDB v2; Noradrenaline signalling; non-protein signaling
- E9Q4F3: listed by OmniPath ligrecextra; PMID 32196115
- Epi (made or released through Th+Ddc+Dbh+Pnmt+Slc18a1+Slc18a2): listed by NeuronChatDB; Neurotransmitter
- Epinephrine: listed by MEBOCOST; metabolite receptor
- G3X9G6: listed by OmniPath ligrecextra; PMID 32196115
- NE (made or released through Th+Ddc+Dbh+Slc18a1+Slc18a2): listed by NeuronChatDB; Neurotransmitter
- Norepinephrine: listed by MEBOCOST; metabolite receptor
- Pnmt+Slc18a1: listed by CellChatDB v2; Adrenaline signalling; non-protein signaling
- Pnmt+Slc18a2: listed by CellChatDB v2; Adrenaline signalling; non-protein signaling
- Q5RL10: listed by OmniPath ligrecextra; PMID 32196115
- Q924X4: listed by OmniPath ligrecextra; PMID 32196115
- Rln1 (Prorelaxin 1): listed by NicheNet v1; predicted

Receptor: Adrb3
Protein name: Beta-3 adrenergic receptor